Complex: Tnfrsf1b-Ywhae complex
Organism: Mus musculus
Source: CORUM 5.0

Subunits:
- Tnfrsf1b
- Ywhae